Relations of Homo sapiens SLIT3 in Comparative Toxicogenomics Database, through Pathway Commons
Gene-to-gene relations here were derived automatically, often by joining two papers through a shared chemical. They need not mean that one gene acts on the other.

SLIT3 has its expression controlled by INS [PMID 28628672]; NOG [PMID 27188386]; PON1 [PMID 21673326]; TGFB1 [PMID 30165855].
SLIT3 is affected by 17beta-estradiol [PMID 19484750, 23019147, 30165855, 32622090]; 3-isobutyl-1-methyl-7H-xanthine [PMID 28628672]; 4,4'-sulfonyldiphenol [PMID 31601247]; Aflatoxin B2 alpha [PMID 30157460]; Arsenic [PMID 25304211]; CGP 52608 [PMID 28238834]; Mercury [PMID 16823088]; N(alpha)-methyl-L-tryptophan [PMID 31054353]; aflatoxin B1 [PMID 27153756, 30157460]; aristolochic acid A [PMID 33212167]; arsenite(3-) [PMID 23974009]; benzo[a]pyrene [PMID 20064835, 27901495, 30157460]; benzo[e]pyrene [PMID 30157460]; bis(2-ethylhexyl) phthalate [PMID 31163220]; bisphenol A [PMID 23019147, 28505145, 28628672, 30951980, 31601247, 32156529 and 3 more]; cadmium atom [PMID 35301059]; cisplatin [PMID 27392435]; dexamethasone [PMID 25047013, 28628672]; dorsomorphin [PMID 27188386]; doxorubicin [PMID 16404146, 29803840]; fonofos [PMID 22847954]; formaldehyde [PMID 28937961]; fulvestrant [PMID 31601247]; genistein [PMID 23019147]; indometacin [PMID 28628672].
SLIT3 is affected by isotretinoin [PMID 20436886]; mercury dibromide [PMID 26272509, 27188386]; methapyrilene [PMID 30157460]; mifepristone [PMID 17584828]; nickel atom [PMID 25583101]; panobinostat [PMID 26272509, 27188386]; parathion [PMID 22847954]; phenylmercury acetate [PMID 26272509, 27188386]; potassium chromate [PMID 22714537]; propanal [PMID 26079696]; sodium arsenite [PMID 28589171]; sunitinib [PMID 31533062]; temozolomide [PMID 31758290]; terbufos [PMID 22847954]; trichostatin A [PMID 24935251]; tunicamycin [PMID 22378314]; valproic acid [PMID 23179753, 24383497, 24896083, 26272509, 27188386, 28001369]; vorinostat [PMID 27188386].
SLIT3 is in a complex with RORA.